Pathway figure: TGR5 Activation Ameliorates Mitochondrial Homeostasis via Regulating the PKCD/Drp1-HK2 Signaling in Diabetic Retinopathy
Paper: TGR5 Activation Ameliorates Mitochondrial Homeostasis via Regulating the PKCδ/Drp1-HK2 Signaling in Diabetic Retinopathy. Meng-Yuan Zhang, et al. Front Cell Dev Biol. 2021;9:759421. PMC8795816, F7

Caption: Possible mechanism for TGR5 alleviates DR by maintaining mitochondrial homeostasis. illustrated that TGR5 ameliorated DR by affecting mitochondrial dynamics, including inhibited mitochondrial fission and enhanced mitophagy in retinal endothelial cells. Specific regulatory mechanisms may be through regulating the PKCδ/Drp1-HK2-PINK1/Parkin signaling pathway. Our findings suggested that TGR5 may be a potential target for therapeutic intervention of DR.
